6-Methylchrysene
KEGG compound C19451

## Properties
Formula: C19H14
Exact mass: 242.1096
Mol weight: 242.31

## Cross-references
CAS: 1705-85-7
PubChem: 124490123
ChEBI: 82488
